Relations of Saccharomyces cerevisiae beta-aminopropionitrile in KEGG, through Pathway Commons
The pairs below are inferred automatically from reactions and complexes. Any citations are for those, not for the pair itself.

beta-aminopropionitrile is used to produce gamma-glutamyl-beta-aminopropiononitrile.
beta-aminopropionitrile reacts with L-glutamic acid.